quinolinone B biosynthesis (MetaCyc pathway; reactions matched in BKMS-react)

- cyclopeptine synthase (EC 6.3.2.40): S-adenosyl-L-methionine + anthranilate + O-methyl-L-tyrosine + ATP = 4'-methoxycyclopeptine + AMP + diphosphate + S-adenosyl-L-homocysteine + H+
   note: natural substrates
   ids: MetaCyc RXN-16979
-  (EC 2.1.1): S-adenosyl-L-methionine + yaequinolone A2 = S-adenosyl-L-homocysteine + quinolinone A + H+
   note: natural substrates
   ids: MetaCyc RXN-23348
-  (EC 2.1.1): S-adenosyl-L-methionine + L-tyrosine = S-adenosyl-L-homocysteine + O-methyl-L-tyrosine + H+
   note: natural substrates
   ids: MetaCyc RXN-23362
- no enzyme assigned: 4'-methoxycyclopeptine + 2-oxoglutarate + dioxygen = 4'-methoxydehydrocyclopeptine + succinate + CO2 + H2O
   note: natural substrates
   ids: MetaCyc RXN-16980
- no enzyme assigned: 4'-methoxydehydrocyclopeptine + 2-oxoglutarate + dioxygen = (-)-4'-methoxycyclopenine + succinate + CO2
   note: natural substrates
   ids: MetaCyc RXN-16981
-  (EC 1.14.13): quinolinone A + dioxygen + NADPH + H+ = quinolinone B + H2O + NADP+
   note: natural substrates
   ids: MetaCyc RXN-23347
-  (EC 1.14.13): 4'-methoxyviridicatin + dioxygen + NADPH + H+ = yaequinolone A2 + H2O + NADP+
   note: natural substrates
   ids: MetaCyc RXN-23349
-  (EC 4.1.99.r): (-)-4'-methoxycyclopenine = 4'-methoxyviridicatin + methyl isocyanate + H+
   note: natural substrates
   ids: MetaCyc RXN-16982
Gene names in square brackets are Swiss-Prot proteins with that EC number.